Ceramide (d18:2(4E,14Z))
========================

SwissLipids class SLM:000782223.
Formula: C18H35NO2
SMILES: CCC\C=C/CCCCCCCC\C=C\[C@@H](O)[C@@H](N)CO
ChEBI: CHEBI:139573
Lipid structures in the class: 4